Decreased, radial glia cell density
Key event 2113, AOP-Wiki

Level of organisation: Cellular

Part of:
- Binding to the extracellular protein laminin leading to decreased cognitive function (AOP 486, as key event)